Zicronapine succinate (USAN)
KEGG drug D10495

## Properties
  Formula: C22H27ClN2. C4H6O4
  Exact mass: 472.2129
  Mol weight: 473.00

## Efficacy
  Antipsychotic

## Targets
  HTR2A
  DRD1
  DRD2

## Classification
  Target-based classification of drugs > G Protein-coupled receptors > Rhodopsin family > Dopamine > DRD1
  Target-based classification of drugs > G Protein-coupled receptors > Rhodopsin family > Dopamine > DRD2
  Target-based classification of drugs > G Protein-coupled receptors > Rhodopsin family > Serotonin > HTR2A

## Comment
  Chemical structure group: DG01539

## Cross-references
  CAS: 846061-36-7
  PubChem: 172232588
